EC 2.1.3.10: malonyl-S-ACP:biotin-protein carboxyltransferase (BRENDA)
Reaction: a malonyl-[acyl-carrier protein] + a biotinyl-[protein] = an acetyl-[acyl-carrier protein] + a carboxybiotinyl-[protein]
Class: Transferases > Transferring one-carbon groups > Carboxy- and carbamoyltransferases
Synonyms: acetyl-S-acyl carrier protein:malonate acyl carrier protein-SH transferase, MadC,D, malonyl-S-acyl-carrier protein:biotin-protein carboxyltransferase, malonyl-[acyl-carrier protein]:biotinyl-[protein] carboxyltransferase
BRENDA pathways: acetyl CoA biosynthesis
KEGG pathways: beta-Alanine metabolism
MetaCyc pathways: malonate degradation II (biotin-dependent)

Protein in Malonomonas rubra: enzyme is part of the Na+-activied malonate decarboxylase system [Hilbi 1994]
Natural substrates and products in Malonomonas rubra: acetyl-CoA + dephospho-CoA <=> CoA + acetyl-dephospho-CoA [Hilbi 1994]; malonyl-CoA + dephospho-CoA <=> CoA + malonyl-dephospho-CoA [Hilbi 1994]; enzyme catalyzes the transfer of acyl carrier protein from acetyl acyl carrier protein and malonate to yield malonyl acyl carrier protein and acetate. Malonate is thus activated on the enzyme by exchange for the catalytically important enzyme-bound acetyl thioester residues [Hilbi 1994]
Substrates and products in Malonomonas rubra: acetyl-CoA + malonate <=> malonyl-CoA + acetate [Hilbi 1994]; malonyl-CoA + acetate <=> acetyl-CoA + malonate [Hilbi 1994]
Inhibitors (-) in Malonomonas rubra: citrate [Hilbi 1994]; malonate [Hilbi 1994]
Ki in Malonomonas rubra: 0.4 mM for malonate (pH 6.0) [Hilbi 1994]; 3 mM for citrate (pH 6.0) [Hilbi 1994]
KM in Malonomonas rubra: 0.5 mM for malonate (pH 6.0) [Hilbi 1994]; 1.9 mM for malonyl-CoA (pH 6.0) [Hilbi 1994]; 6.9 mM for acetyl-CoA (pH 6.0) [Hilbi 1994]; 54 mM for acetate (pH 6.0) [Hilbi 1994]
Specific activity in Malonomonas rubra: 367 µmol/min/mg [Hilbi 1994]
Subunits in Malonomonas rubra: monomer (1 * 67000, SDS-PAGE) [Hilbi 1994]
Molecular weight in Malonomonas rubra: 59000 Da (gel filtration) [Hilbi 1994]; 67000 Da (1 * 67000, SDS-PAGE) [Hilbi 1994]
pH optimum in Malonomonas rubra: 5.5 [Hilbi 1994]
pH range in Malonomonas rubra: 4.5 (sharp decrease in activity from pH 5.5 to pH 4.5) [Hilbi 1994]
Purification in Malonomonas rubra: purification of subunit acetyl-S-acyl carrier protein: malonate acyl carrier protein-SH transferase [Hilbi 1994]
Names used in Malonomonas rubra: acetyl-S-acyl carrier protein:malonate acyl carrier protein-SH transferase [Hilbi 1994]

References:
[Hilbi 1994] Hilbi, H.; Dimroth, P. Purification and characterization of a cytoplasmic enzyme component of the Na+-activated malonate decarboxylase system of Malonomonas rubra: acetyl-S-acyl carrier protein: malonate acyl carrier protein-SH transferase (1994), Arch. Microbiol., 162, 48-56.